References for The 26 S Proteosome (26SP) Family (TC 8.A.249)
============================================================

de la Peña, A.H., E.A. Goodall, S.N. Gates, G.C. Lander, and A. Martin. (2018). Substrate-engaged 26 proteasome structures reveal mechanisms for ATP-hydrolysis-driven translocation. Science 362:.
Tomko, R.J., Jr and M. Hochstrasser. (2013). Molecular architecture and assembly of the eukaryotic proteasome. Annu. Rev. Biochem. 82: 415-445.